Pathway: chorismate biosynthesis
Organism: Geobacillus kaustophilus (strain HTA426)

Class: Metabolic intermediate biosynthesis

Sub-pathway: chorismate from D-erythrose 4-phosphate and phosphoenolpyruvate
Step 2 of 7: 3-dehydroquinate synthase, gene aroB (GK2206), UniProt Q5KXU5, EC 4.2.3.4
  7-phospho-2-dehydro-3-deoxy-D-arabino-heptonate = 3-dehydroquinate + phosphate [RHEA:21968]
  Cofactors: Co(2+), Zn(2+), NAD(+)
  Location: Cytoplasm
  Evidence for the pathway: by sequence model
Step 3 of 7: 3-dehydroquinate dehydratase, gene aroD (GK2057), UniProt Q5KY94, EC 4.2.1.10
  3-dehydroquinate = 3-dehydroshikimate + H2O [RHEA:21096]
  Function: Involved in the third step of the chorismate pathway, which leads to the biosynthesis of aromatic amino acids. Catalyzes the cis-dehydration of 3-dehydroquinate (DHQ) and introduces the first double bond of the aromatic ring to yield 3-dehydroshikimate.
  Evidence for the pathway: by sequence model
Step 4 of 7: Shikimate dehydrogenase (NADP(+)), gene aroE (GK2524), UniProt Q5KWX7, EC 1.1.1.25
  shikimate + NADP(+) = 3-dehydroshikimate + NADPH + H(+) [RHEA:17737]
  Function: Involved in the biosynthesis of the chorismate, which leads to the biosynthesis of aromatic amino acids. Catalyzes the reversible NADPH linked reduction of 3-dehydroshikimate (DHSA) to yield shikimate (SA).
  Evidence for the pathway: by sequence model
Step 5 of 7: Shikimate kinase, gene aroK (GK2056), UniProt Q5KY95, EC 2.7.1.71
  shikimate + ATP = 3-phosphoshikimate + ADP + H(+) [RHEA:13121]
  Cofactors: Mg(2+)
  Location: Cytoplasm
  Evidence for the pathway: by sequence model
Step 6 of 7: 3-phosphoshikimate 1-carboxyvinyltransferase, gene aroA (GK2196), UniProt Q5KXV5, EC 2.5.1.19
  3-phosphoshikimate + phosphoenolpyruvate => 5-O-(1-carboxyvinyl)-3-phosphoshikimate + phosphate [RHEA:21256]
  Location: Cytoplasm
  Function: Catalyzes the transfer of the enolpyruvyl moiety of phosphoenolpyruvate (PEP) to the 5-hydroxyl of shikimate-3-phosphate (S3P) to produce enolpyruvyl shikimate-3-phosphate and inorganic phosphate.
  Evidence for the pathway: by sequence model
Step 7 of 7: Chorismate synthase, gene aroC (GK2207), UniProt Q5KXU4, EC 4.2.3.5
  5-O-(1-carboxyvinyl)-3-phosphoshikimate = chorismate + phosphate [RHEA:21020]
  Cofactors: FMNH2
  Evidence for the pathway: by sequence model
